Participants:
- 3-phenylpropanoate [3-phenylpropionate]: CHEBI:51057; formula C9H9O2, charge -1; SMILES O=C([O-])CCc1ccccc1
- NAD(+) [NAD(1−)]: CHEBI:57540; formula C21H26N7O14P2, charge -1; SMILES NC(=O)c1ccc[n+]([C@@H]2O[C@H](COP(=O)([O-])OP(=O)([O-])OC[C@H]3O[C@@H](n4cnc5c(N)ncnc54)[C@H](O)[C@@H]3O)[C@@H](O)[C@H]2O)c1
- (E)-cinnamate [trans-cinnamate]: CHEBI:15669; formula C9H7O2, charge -1; SMILES O=C([O-])/C=C/c1ccccc1
- NADH [NADH(2−)]: CHEBI:57945; formula C21H27N7O14P2, charge -2; SMILES NC(=O)C1=CN([C@@H]2O[C@H](COP(=O)([O-])OP(=O)([O-])OC[C@H]3O[C@@H](n4cnc5c(N)ncnc54)[C@H](O)[C@@H]3O)[C@@H](O)[C@H]2O)C=CC1
- H(+) [hydron]: CHEBI:15378; formula H, charge 1; SMILES [H+]
Reaction SMILES (left to right): O=C([O-])CCC1=CC=CC=C1.NC(=O)C1=CC=C[N+]([C@@H]2O[C@H](COP(=O)([O-])OP(=O)([O-])OC[C@H]3O[C@@H](N4C=NC5=C4N=CN=C5N)[C@H](O)[C@@H]3O)[C@@H](O)[C@H]2O)=C1>>O=C([O-])/C=C/C1=CC=CC=C1.NC(=O)C1=CN([C@@H]2O[C@H](COP(=O)([O-])OP(=O)([O-])OC[C@H]3O[C@@H](N4C=NC5=C4N=CN=C5N)[C@H](O)[C@@H]3O)[C@@H](O)[C@H]2O)C=CC1.[H+]
Status: approved, chemically balanced.

Enzymes curated in Swiss-Prot (3 proteins, 3 organisms):
- Caballeronia cordobensis (Burkholderia cordobensis): BRPE67_CCDS01850, Multifunctional alkene reductase/demethylase OYE (P0DXY1; physiological direction right-to-left; experimental; PMID:39867842)
- Clostridium sporogenes (strain ATCC 7955 / DSM 767 / NBRC 16411 / NCIMB 8053 / NCTC 8594 / PA 3679): fldZ, Cinnamate reductase (G9F1Y9; experimental; PMID:10849007)
- Vibrio ruber (strain DSM 16370 / JCM 11486 / BCRC 17186 / CECT 7878 / LMG 23124 / VR1): crdB, NADH:(hydroxy)cinnamate reductase subunit CrdB (A0A1R4LHH9; physiological direction right-to-left; experimental; PMID:38622093)

Literature: PMID:10849007, PMID:38622093

These participants make up RHEA:50944: 3-phenylpropanoate + NAD(+) = (E)-cinnamate + NADH + H(+)
Gene Ontology function: GO:0043786 cinnamate reductase activity
Cross-references: KEGG R02252
